(R,R)-butanediol biosynthesis

Organisms with evidence: Saccharomyces cerevisiae
Source: MetaCyc

Reaction steps:
1. (R)-acetoin + NADH + H+ <=> (R,R)-2,3-butanediol + NAD+ (EC 1.1.1.4; RR-BUTANEDIOL-DEHYDROGENASE-RXN)
   enzyme: (R,R)-butanediol dehydrogenase [Saccharomyces cerevisiae], encoded by BDH1 (YAL060W); cofactors: Zn2+
   enzyme: (R-acetoin forming)-(R,R)-2,3-butanediol dehydrogenase, gene not recorded (protein -(R,R)-2,3-butanediol dehydrogenase subunit)

Genes (1): BDH1

Identifier: PWY-5951
Synonyms: (R; R)-butanediol biosynthesis; (R; R)-butylene glycol fermentation; (R; R)-butanediol fermentation; (R; R)-2,3-butanediol biosynthesis
Pathway class: Butanediol Biosynthesis
Part of: superpathway of (R,R)-butanediol biosynthesis
Expected taxonomic range: Fungi; Bacteria
